Caption: Diagram of the hypothesis model in this study. In Alzheimer’s disease (AD), Aβ can inhibit the vagus nerve-mediated cholinergic anti-inflammatory pathway through reducing the expression level of M1 type acetylcholine receptors (M1 mAChR) in the brain. In the gut, inhibition of the cholinergic anti-inflammatory pathway leads to decreased acetylcholine transferase (CHAT) levels, which reduces acetylcholine (Ach) secretion. As decreased Ach, the activation of α7 acetylcholine receptor (α7 nAChR), a receptor of Ach on the surface of macrophages in the intestine, is reduced. Then, the macrophages shift more toward pro-inflammatory phenotype by upregulating the NF-kb signaling pathway, leading to damage of enteric neurons, disruption of the intestinal mucosal barrier, and promotion the amyloidogenic pathways in the gut. Finally, gut microbiota dysbiosis occurs in AD
Paper: Injection of amyloid-β to lateral ventricle induces gut microbiota dysbiosis in association with inhibition of cholinergic anti-inflammatory pathways in Alzheimer’s disease. Xiao-hang Qian, et al. J Neuroinflammation. 2022;19:236. PMC9520842, F8
Pathway figure: Injection of amyloidB to lateral ventricle induces gut microbiota dysbiosis in association with inhibition of cholinergic anti-inflammatory pathways in Alzheimer’s disease
